Enzyme: branched-chain alpha-keto acid dehydrogenase system
EC 1.2.1.25
Class: Oxidoreductases > Acting on the aldehyde or oxo group of donors > With NAD+ or NADP+ as acceptor
Systematic name: 3-methyl-2-oxobutanoate:NAD+ 2-oxidoreductase (CoA-methylpropanoylating)
Also called: branched-chain alpha-keto acid dehydrogenase complex; 2-oxoisovalerate dehydrogenase; alpha-ketoisovalerate dehydrogenase; 2-oxoisovalerate dehydrogenase (acylating)

[Reaction]
3-methyl-2-oxobutanoate + CoA + NAD+ = 2-methylpropanoyl-CoA + CO2 + NADH

[Reactions in KEGG]
4-Methyl-2-oxopentanoate + CoA + NAD+ <=> 3-Methylbutanoyl-CoA + CO2 + NADH + H+ (R01651)
(S)-3-Methyl-2-oxopentanoic acid + CoA + NAD+ <=> (S)-2-Methylbutanoyl-CoA + CO2 + NADH + H+ (R03171)
3-Methyl-2-oxobutanoic acid + CoA + NAD+ <=> 2-Methylpropanoyl-CoA + CO2 + NADH + H+ (R01210)

[Substrates]
3-methyl-2-oxobutanoate; CoA; NAD+

[Products]
2-methylpropanoyl-CoA; CO2; NADH

[Comment]
This enzyme system catalyses the oxidative decarboxylation of branched-chain alpha-keto acids derived from L-leucine, L-isoleucine, and L-valine to branched-chain acyl-CoAs. It belongs to the 2-oxoacid dehydrogenase system family, which also includes EC 1.2.1.104, pyruvate dehydrogenase system, EC 1.2.1.105, 2-oxoglutarate dehydrogenase system, EC 1.4.1.27, glycine cleavage system, and EC 2.3.1.190, acetoin dehydrogenase system. With the exception of the glycine cleavage system, which contains 4 components, the 2-oxoacid dehydrogenase systems share a common structure, consisting of three main components, namely a 2-oxoacid dehydrogenase (E1), a dihydrolipoamide acyltransferase (E2), and dihydrolipoamide dehydrogenase (E3). The reaction catalysed by this system is the sum of three activities: EC 1.2.4.4, 3-methyl-2-oxobutanoate dehydrogenase (2-methylpropanoyl-transferring), EC 2.3.1.168, dihydrolipoyllysine-residue (2-methylpropanoyl)transferase, and EC 1.8.1.4, dihydrolipoyl dehydrogenase. The system also acts on (S)-3-methyl-2-oxopentanoate and 4-methyl-2-oxopentanoate.

[History]
EC 1.2.1.25 created 1972, modified 2019, modified 2020

[References]
Namba Y et al. Coenzyme A- and nicotinamide adenine dinucleotide-dependent branched chain alpha-keto acid dehydrogenase. I. Purification and properties of the enzyme from Bacillus subtilis. J Biol Chem 244:4437-47 (1969) PMID:4308861
Pettit FH et al. Purification and characterization of branched chain alpha-keto acid dehydrogenase complex of bovine kidney. Proc Natl Acad Sci U S A 75:4881-5 (1978) PMID:283398
Harris RA et al. Studies on the regulation of the mitochondrial alpha-ketoacid dehydrogenase complexes and their kinases. Adv Enzyme Regul 37:271-93 (1997) PMID:9381974
AEvarsson A et al. Crystal structure of human branched-chain alpha-ketoacid dehydrogenase and the molecular basis of multienzyme complex deficiency in maple syrup urine disease. Structure 8:277-91 (2000) PMID:10745006
Reed LJ. A trail of research from lipoic acid to alpha-keto acid dehydrogenase complexes. J Biol Chem 276:38329-36 (2001) PMID:11477096
